MNXR171711: reaction in the MetaNetX namespace

Reaction: 3 H(+) (MNXM1) + 3 O2 (MNXM735438) + 3 NADPH (MNXM738702) + dehydroprobetaenone I (MNXM747838) = 3 NADP(+) (MNXM5) + betaenone C (MNXM747835) + 3 H2O (WATER)
Mass and charge balanced.
Compounds:
- H(+) (MNXM1; mnx:PROTON), H, charge 1, SMILES [H+]
- O2 (MNXM735438; chebi:15379), O2, charge 0, SMILES O=O
- NADPH (MNXM738702; chebi:57783), C21H26N7O17P3, charge -4, SMILES NC(=O)C1=CN([C@@H]2O[C@H](COP(=O)([O-])OP(=O)([O-])OC[C@H]3O[C@@H](N4C=NC5=C4N=CN=C5N)[C@H](OP(=O)([O-])[O-])[C@@H]3O)[C@@H](O)[C@H]2O)C=CC1
- dehydroprobetaenone I (MNXM747838; chebi:145061), C21H34O2, charge 0, SMILES CC[C@@H](C)[C@H]1C(C)=C[C@H]2C[C@@H](C)C[C@@H](C)[C@@H]2[C@@]1(C)C(=O)/C=C\O
- NADP(+) (MNXM5; chebi:58349), C21H25N7O17P3, charge -3, SMILES NC(=O)C1=CC=C[N+]([C@@H]2O[C@H](COP(=O)([O-])OP(=O)([O-])OC[C@H]3O[C@@H](N4C=NC5=C4N=CN=C5N)[C@H](OP(=O)([O-])[O-])[C@@H]3O)[C@@H](O)[C@H]2O)=C1
- betaenone C (MNXM747835; chebi:145053), C21H34O5, charge 0, SMILES CC[C@@H](C)[C@@H]1[C@](C)(C(=O)/C=C\O)[C@H]2[C@H](C)C[C@@](C)(O)C[C@@H]2C(=O)[C@@]1(C)O
- H2O (WATER; mnx:WATER), H2O, charge 0, SMILES [H]O[H]

The same reaction in each source database:
- Rhea 61856: dehydroprobetaenone I + 3 NADPH + 3 O2 + 3 H(+) = betaenone C + 3 NADP(+) + 3 H2O
